Glycerol degradation via glycerol kinase pathway in Dictyostelium discoideum (Social amoeba)

Class: Polyol metabolism

Sub-pathway: sn-glycerol 3-phosphate from glycerol
Step 1 of 1: Probable glycerol kinase, gene gk, UniProt Q54VT8, EC 2.7.1.30
  glycerol + ATP = sn-glycerol 3-phosphate + ADP + H(+) [RHEA:21644]

Sub-pathway: glycerone phosphate from sn-glycerol 3-phosphate (anaerobic route)
Step 1 of 1: Probable glycerol-3-phosphate dehydrogenase, mitochondrial, gene DDB_G0283951, UniProt Q54QC1, EC 1.1.5.3
  a quinone + sn-glycerol 3-phosphate = dihydroxyacetone phosphate + a quinol [RHEA:18977]
  Cofactors: FAD
  Location: Mitochondrion
